Pathway figure: Charity begins at home: non-coding RNA contributes to DNA repair
Paper: PMC3904369
Possible Homo sapiens genes, matched automatically to the figure's text: BRCA1, ATM, DROSHA, HDAC2
